H1-9P (Homo sapiens): relations recorded in Comparative Toxicogenomics Database

H1-9P is affected by Resveratrol [PMID 23557933]; aldehyde [PMID 25014914]; butanal [PMID 26079696]; cadmium atom [PMID 24376830]; pentanal [PMID 26079696]; propanal [PMID 26079696]; silicon dioxide [PMID 25895662]; tebuconazole [PMID 30458266]; triclosan [PMID 30510588].